Methanogenesis from methylamine: steps and enzymes across species

Class: One-carbon metabolism. Curated in 4 organisms.

Members:
- Monomethylamine methyltransferase MtmB1 (EC 2.1.1.248), 3 proteins: Co(I)-[methylamine-specific corrinoid protein] + methylamine + H(+) = methyl-Co(III)-[methylamine-specific corrinoid protein] + NH4(+)
- Monomethylamine methyltransferase MtmB2 (EC 2.1.1.248), 3 proteins: Co(I)-[methylamine-specific corrinoid protein] + methylamine + H(+) = methyl-Co(III)-[methylamine-specific corrinoid protein] + NH4(+)
- Monomethylamine corrinoid protein 1, 3 proteins
- Monomethylamine corrinoid protein 2, 3 proteins
- [Co(II) methylated amine-specific corrinoid protein] reductase (EC 1.16.99.1), 1 protein: 2 Co(II)-[methylamine-specific corrinoid protein] + AH2 + ATP + H2O = 2 Co(I)-[methylamine-specific corrinoid protein] + A + ADP + phosphate + 3 H(+); 2 Co(II)-[dimethylamine-specific corrinoid protein] + AH2 + ATP + H2O = 2 Co(I)-[dimethylamine-specific corrinoid protein] + A + ADP + phosphate + 3 H(+); 2 Co(II)-[trimethylamine-specific corrinoid protein] + AH2 + ATP + H2O = 2 Co(I)-[trimethylamine-specific corrinoid protein] + A + ADP + phosphate + 3 H(+)
- Monomethylamine methyltransferase MtmB3 (EC 2.1.1.248), 1 protein: Co(I)-[methylamine-specific corrinoid protein] + methylamine + H(+) = methyl-Co(III)-[methylamine-specific corrinoid protein] + NH4(+)
- Monomethylamine methyltransferase MtmB (EC 2.1.1.248), 1 protein: Co(I)-[methylamine-specific corrinoid protein] + methylamine + H(+) = methyl-Co(III)-[methylamine-specific corrinoid protein] + NH4(+)
